EC 7.4.2.8: protein-secreting ATPase (BRENDA) (part 4 of 6)

Protein in Vibrio cholerae serotype O1: EpsM protein of type II secretion system [Abendroth 2004a]; studied in [Abendroth 2004b, Camberg 2007]; epsE (P37093) [Rule 2016b]
Natural substrates and products in Vibrio cholerae serotype O1: ATP + H2O => ADP + phosphate [Camberg 2007]; ATP + H2O -> ADP + phosphate [Rule 2016b]
Substrates and products in Vibrio cholerae serotype O1: basic assay developemnt for quantitatively measuring the in vitro activity of purified ATPases for functional characterization by detecting free phosphate through biding of malachite green molybdate, in vitro activity of the T2S ATPase EpsE can be stimulated by copurification of EpsE with the cytoplasmic domain of EpsL (EpsE-cytoEpsL) and addition of the acidic phospholipid cardiolipin. The assay consists of only one phosphate release measurement step, is highly sensitive, and can typically be performed within a few hours [Rule 2016b]
Metals and ions in Vibrio cholerae serotype O1: Mg2+ (required) [Rule 2016b]; Zn2+ (required, residues K417 and K419 are in volved in zinc binding) [Rule 2016b]
Activators (+) in Vibrio cholerae serotype O1: cardiolipin (via the EpsE/cyto-EpsL complex) [Camberg 2007]; phosphatidylglycerol (via the EpsE/cyto-EpsL complex) [Camberg 2007]; cardiolipin (stimulates, K417 and K419 contribute to EpsE's ability to be stimulated by cardiolipin) [Rule 2016b]
Function in Vibrio cholerae serotype O1: evolution (EpsE is a AAA+ ATPase and member of the bacterial Type II/IV secretion subfamily of NTPases) [Rule 2016b]; enzyme residues K417 and K419 do not contribute to EpsE's basal activity but rather to the ability of the protein to be stimulated by cardiolipin [Rule 2016b]; physiological function (adenosine triphosphate-hydrolyzing enzymes, or ATPases, play a critical role in a diverse array of cellular functions. These dynamic proteins can generate energy for mechanical work, such as protein trafficking and degradation, solute transport, and cellular movements. EpsE powers type II secretion (T2S) in Vibrio cholerae, the causative agent of cholera. The T2S system is responsible for the secretion of a wide variety of proteins) [Rule 2016b]
Variants in Vibrio cholerae serotype O1: K270A (EpsE mutant) [Camberg 2007]; K417A/K419A (site-directed mutagenesis, the double lysine mutation in the EpsE zinc-binding domain highly reduces stimulated ATPase activity compared to wild-type by reducing the stimulation through cardiolipin) [Rule 2016b]
pH optimum in Vibrio cholerae serotype O1: 8.5 (ATPase activity assay) [Camberg 2007]; 8.5 (assay at) [Rule 2016b]
Temperature optimum in Vibrio cholerae serotype O1: 37 °C (ATPase activity assay) [Camberg 2007]; 37 °C (assay at) [Rule 2016b]
Crystal structure in Vibrio cholerae serotype O1: periplasmic domain of EpsM protein, fold is a circular permutation of the ferredoxin fold [Abendroth 2004a]; major cytoplasmic domain of EpsL protein that is part of the ATPase complex [Abendroth 2004b]
Cloning in Vibrio cholerae serotype O1: plasmids pEpsE/EpsL(1-253)His6 and pEpsE/EpsL(1-242)His6 using pET21d+ are constructed, for expression of monomeric EpsE the vector GST-EpsE is constructed [Camberg 2007]
Purification in Vibrio cholerae serotype O1: EpsE is copurified with the cytoplasmic domain of EpsL to test whether the ATPase activity of EpsE can be modulated by EpsL, complexes are purified using metal affinity chromatography and gel filtration, monomeric EpsE is obtained following thrombin cleavage of a GST-EpsE fusion protein [Camberg 2007]
Names used in Vibrio cholerae serotype O1: EpsE [Abendroth 2004b, Rule 2016b]; EpsE (cytoplasmic component of the type II secretion system) [Camberg 2007]; protein-secreting ATPase [Camberg 2007]; AAA+ ATPase [Rule 2016b]; adenosine triphosphate-hydrolyzing enzyme [Rule 2016b]

Protein in Chlamydia pneumoniae: studied in [Stone 2008]; A0A0F7X030 [Stone 2010]
Natural substrates and products in Chlamydia pneumoniae: ATP + H2O -> ADP + phosphate (the type III secretion system is dependent on ATPase activity, which catalyzes the unfolding of proteins and the secretion of effector proteins through the injectisome. CdsN, Cpn0707, is the T3S ATPase. CdsN interacts with CdsD, CdsL, CdsQ, and CopN, four putative structural components of the T3S system, CdsN also interacts with an unannotated protein, Cpn0706, a putative CdsN chaperone, overview) [Stone 2008]
Substrates and products in Chlamydia pneumoniae: ATP + H2O -> ADP + phosphate [Stone 2008, Stone 2010]
Metals and ions in Chlamydia pneumoniae: Mg2+ [Stone 2008]
KM in Chlamydia pneumoniae: the enzyme shows positive cooperativity [Stone 2008]
Specific activity in Chlamydia pneumoniae: 0.55 µmol/min/mg (wild-type full-length CdsN and C-terminal truncation mutant of CdsN, ATPase activity) [Stone 2008]; 0.15 µmol/min/mg (pH 7.0, 37°C) [Stone 2010]
Function in Chlamydia pneumoniae: physiological function (the N-terminal domain of ATPase FliI interacts with the cytoplasmic domain of falgellar ortholog FlhA, but not with FliF. The FlhA binding domain resides in the N-terminal 150 amino acids of FliI. FliI also interacts with flagellar proteins CdsL and CopN) [Stone 2010]
Source tissue in Chlamydia pneumoniae: flagellate [Stone 2010]
Variants in Chlamydia pneumoniae: the GST-tagged C-terminal truncation mutant of CdsN possesses ATPase activity [Stone 2008]
Subunits in Chlamydia pneumoniae: oligomer (x * 48100, about, sequence calculation, SDS-PAGE, CdsN forms oligomers and high-molecular-weight multimers, possibly dodecamers) [Stone 2008]; x * 47500, calculated [Stone 2010]
Molecular weight in Chlamydia pneumoniae: 48100 Da (x * 48100, about, sequence calculation, SDS-PAGE, CdsN forms oligomers and high-molecular-weight multimers, possibly dodecamers) [Stone 2008]; 47500 Da (x * 47500, calculated) [Stone 2010]
pH optimum in Chlamydia pneumoniae: 7 (assay at) [Stone 2008]; 8 [Stone 2010]
Temperature optimum in Chlamydia pneumoniae: 37 °C (assay at) [Stone 2008]; 37 °C [Stone 2010]
pI in Chlamydia pneumoniae: 6.1 (recombinant GST-tagged enzyme, sequence calculation) [Stone 2008]; 8 (calculated) [Stone 2010]
Cloning in Chlamydia pneumoniae: expresssion of GST-tagged full-length CdsN and a C-terminal truncation mutant of CdsN in Escherichia coli strain BL21(DE3) [Stone 2008]; expression in Escherichia coli [Stone 2010]
Purification in Chlamydia pneumoniae: recombinant GST-tagged full-length CdsN and CdsN C-terminal truncation mutant from Escherichia coli strain BL21(DE3) by glutathione affinity chromatography [Stone 2008]
Names used in Chlamydia pneumoniae: CdsN [Stone 2008]; Cpn0707 [Stone 2008]; type III secretion ATPase [Stone 2008]; Flil [Stone 2010]

Protein in Yersinia pseudotuberculosis: studied in [Rodgers 2008]; A0A0U1QTI9 (serotype O:1b) [Prevost 2018]
Natural substrates and products in Yersinia pseudotuberculosis: ATP + H2O -> ADP + phosphate (the ATPase YscN is part of the type III secretion system, that translocates many virulence-related, bacterial effector proteins directly into the cytosol of host cells) [Rodgers 2008]; ATP + H2O -> ADP + phosphate [Prevost 2018]
Substrates and products in Yersinia pseudotuberculosis: ATP + H2O -> ADP + phosphate [Rodgers 2008]; YscN does not bind to the fused chaperone SycE with effector YopE, overview [Rodgers 2008]; phosphate detection by malachite green assay [Prevost 2018]
Metals and ions in Yersinia pseudotuberculosis: Mg2+ (required) [Prevost 2018]
Function in Yersinia pseudotuberculosis: evolution (ATPase DotB belongs to the VirB11 family of proteins, but sequence analysis reveals that DotB might be more related to PilT/EpsE family proteins than VirB11 family proteins. The subunits DotBL from Legionella pneumophila and DotBY from Yersinia pseudotuberculosis display a very similar topology) [Prevost 2018]; enzyme structure determination, analysis, and comparison, overview [Prevost 2018]; physiological function (the type IVb secretion (T4bS) system termed dot/icm secretes protein effectors to the host cytoplasm. The dot/icm system is powered at least in part by a functionally critical AAA1 ATPase, a protein called DotB) [Prevost 2018]
Localisation in Yersinia pseudotuberculosis: membrane (associated) [Rodgers 2008]
Subunits in Yersinia pseudotuberculosis: x * 48000 [Rodgers 2008]; the DotBY subunit is composed of an about 150 amino acids long N-terminal domain (NTD), comprising 6 beta-strands and 3 alpha-helices, and an about 250 amino acids C-terminal domain (CTD) consisting of 7 beta-strands and 10 alpha-helices. The two domains are connected by a 10 aminoacids proline-rich linker [Prevost 2018]
Molecular weight in Yersinia pseudotuberculosis: 48000 Da (x * 48000) [Rodgers 2008]
pH optimum in Yersinia pseudotuberculosis: 8 (about, assay at) [Prevost 2018]
Temperature optimum in Yersinia pseudotuberculosis: 22 °C (assay at room temperature) [Prevost 2018]
Crystal structure in Yersinia pseudotuberculosis: purified recombinant Strep-tagged enzyme, sitting drop vapor diffusion technique, by mixing 200 nl of 5 mg/ml protein in 50 mM Tris, 0.2 M NaCl, 5% glycerol, 1 mM MgCl2, and 1 mM AMP-PNP with reservoir solution containing 0.1 M Na/cacodylate, pH 5.5, and 12% PEG 8000, equilibration against the reservoir solution, overnight at 16°C, X-ray diffraction structure determination and analysis at 2.75 A resolution, molecular replacement and modelling using the structure of the PilT (PDB 2EWV) C-terminal domain and PilT2 (PDB 5FL3) N-terminal domain as search templates [Prevost 2018]
Cloning in Yersinia pseudotuberculosis: gene YpsIP31758_B0110, plasmid-encoded enzyme, recombinant expression in Escherichia coli strain C43 [Prevost 2018]
Purification in Yersinia pseudotuberculosis: recombinant Strep-tagged enzyme from Escherichia coli strain C43 by solubilization with C3-Emulsiflex, affinity chromatography, ultrafiltration, and gel filtration [Prevost 2018]
Names used in Yersinia pseudotuberculosis: TTS ATPase [Rodgers 2008]; YscN [Rodgers 2008]; ATPase [Prevost 2018]; DotB ATPase [Prevost 2018]; DotBY [Prevost 2018]; type IV secretion system protein DotB (UniProt) [Prevost 2018]; type IVb secretion system ATPase [Prevost 2018]

Protein in Myxococcus xanthus: studied in [Jakovljevic 2008]
Natural substrates and products in Myxococcus xanthus: ATP + H2O -> ADP + phosphate (PilB and PilT of the type IV pili, T4P, system in Myxococcus xanthus have ATPase activity acting at distinct steps in the T4P extension/retraction cycle in vivo) [Jakovljevic 2008]
Substrates and products in Myxococcus xanthus: ATP + H2O -> ADP + phosphate (PilB and PilT of the type IV pili, T4P, system in Myxococcus xanthus have ATPase activity in vitro) [Jakovljevic 2008]
Metals and ions in Myxococcus xanthus: Mg2+ [Jakovljevic 2008]
Specific activity in Myxococcus xanthus: 0.0029 µmol/min/mg (recombinant His6-tagged PilB) [Jakovljevic 2008]
Localisation in Myxococcus xanthus: cytoplasm (PilB and PilT) [Jakovljevic 2008]
Variants in Myxococcus xanthus: E205A (a Walker B box substitution in PilT, leads to strong reduction of ATPase activity due to direct interference with ATP hydrolysis) [Jakovljevic 2008]; E391A (a Walker B box substitution in PilB, leads to strong reduction of ATPase activity due to direct interference with ATP hydrolysis) [Jakovljevic 2008]; K137A (a Walker A box substitution in PilT, leads to abolishment of ATPase activity due to indirect interference withe ATP binding) [Jakovljevic 2008]; K327A (a Walker A box substitution in PilB, leads to strong reduction of ATPase activity due to indirect interference withe ATP binding) [Jakovljevic 2008]; construction of diverse Walker A and Walker B boxe mutants, PilB as well as PilT ATPase activity is abolished in vitro by replacement of conserved residues in the Walker A and Walker B boxes that are involved in ATP binding and hydrolysis, respectively, cell phenotypes, overview [Jakovljevic 2008]
Subunits in Myxococcus xanthus: monomer (1 * 62000, recombinant His-tagged PilB, SDS-PAGE, x * 63800, about, His6-tagged PilB, sequence calculation, 1 * 39000, recombinant His-tagged PilT, SDS-PAGE, 1 * 41000, about, His6-tagged PilT, sequence calculation) [Jakovljevic 2008]; PilB and PilT proteins do not form oligomers under all conditions tested, overview [Jakovljevic 2008]
Molecular weight in Myxococcus xanthus: 39000 Da (1 * 62000, recombinant His-tagged PilB, SDS-PAGE, x * 63800, about, His6-tagged PilB, sequence calculation, 1 * 39000, recombinant His-tagged PilT, SDS-PAGE, 1 * 41000, about, His6-tagged PilT, sequence calculation) [Jakovljevic 2008]; 40000 Da (PilT, gel filtration) [Jakovljevic 2008]; 41000 Da (1 * 62000, recombinant His-tagged PilB, SDS-PAGE, x * 63800, about, His6-tagged PilB, sequence calculation, 1 * 39000, recombinant His-tagged PilT, SDS-PAGE, 1 * 41000, about, His6-tagged PilT, sequence calculation) [Jakovljevic 2008]; 60000 Da (PilB, gel filtration) [Jakovljevic 2008]; 62000 Da (1 * 62000, recombinant His-tagged PilB, SDS-PAGE, x * 63800, about, His6-tagged PilB, sequence calculation, 1 * 39000, recombinant His-tagged PilT, SDS-PAGE, 1 * 41000, about, His6-tagged PilT, sequence calculation) [Jakovljevic 2008]; 63800 Da (1 * 62000, recombinant His-tagged PilB, SDS-PAGE, x * 63800, about, His6-tagged PilB, sequence calculation, 1 * 39000, recombinant His-tagged PilT, SDS-PAGE, 1 * 41000, about, His6-tagged PilT, sequence calculation) [Jakovljevic 2008]
pH optimum in Myxococcus xanthus: 8 (assay at) [Jakovljevic 2008]
Temperature optimum in Myxococcus xanthus: 22 °C (assay at room temperature) [Jakovljevic 2008]
Cloning in Myxococcus xanthus: expression of N-terminally His6-tagged wild-type and mutant enzymes in Escherichia coli strain JM109, expression of GFP-tagged wild-type PilB and PilT in strain DK1622 [Jakovljevic 2008]
Purification in Myxococcus xanthus: partially by subcellular fractionation of wild-type strain DK1622 expressing GFP-tagged wild-type PilB and PilT, recombinant His6-tagged wild-type and mutant enzymes from Escherichia coli by nickel affinity chromatography [Jakovljevic 2008]
Names used in Myxococcus xanthus: the enzyme is a member of the secretion ATPase superfamily of proteins [Jakovljevic 2008]; PilB [Jakovljevic 2008]; PilT [Jakovljevic 2008]

Protein in Yersinia sp.: type III secretion system [Galan 1999, Hueck 1998]; studied in [Wilharm 2007, Wagner 2010]; gene yscN [Riordan 2008b]
Natural substrates and products in Yersinia sp.: ATP + H2O -> ADP + phosphate [Galan 1999]; ATP + H2O -> ADP + phosphate (secreted proteins, their biochemical activity and interaction with host or other proteins, overview) [Hueck 1998]; ATP + H2O -> ADP + phosphate (pathogens use the type III system as a key virulence mechanism) [Hueck 1998]; ATP + H2O -> ADP + phosphate (the type III secretion mechanism enables Yersinia sp. to inject a number of essential virulence determinants into the cytosol of host target cells. The injected proteins appear to interfere with host cell signal transduction pathway and other cellular processes, allowing Yersinia sp. to obstruct the primary immune response and to establish a systemic infaction) [Hueck 1998]; ATP + H2O => ADP + phosphate [Wilharm 2007]; ATP + H2O -> ADP + phosphate (YscU is an ATPase and a component of the Yersinia type III secretion machine, YscN is regulated by YscL, which binds YscU, an autocatalytically cleaving protease of the complex, YscN and YscU do not bind directly in vivo, interaction analysis, overview) [Riordan 2008b]
Substrates and products in Yersinia sp.: ATP + H2O -> ADP + phosphate (type III secretion system delivers bacterial effector proteins into host cells that then modulates host cellular functions) [Galan 1999]; ATP + H2O -> ADP + phosphate [Riordan 2008b]
Cofactors in Yersinia sp.: ATP [Riordan 2008b]
Variants in Yersinia sp.: three different strains expressing simultaneously a short and a long version of YscP are engineered (Short YscP protein,YscP388: the spacer between the two export signals and one copy of the repeats in the central part are removed. Long YscP, yscP686: a restriction cleavage site between codons 250 and 251 in the central part of the yscP gene is engineered. A copy of codons 214-374, encoding the repeated region, into the restriction site is inserted). Genetic evidence is provided that only one molecule of YscP is required to control the length of one injectisome needle, thus supporting the static model of needle length regulation [Wagner 2010]
Subunits in Yersinia sp.: x * 64000, YscN, SDS-PAGE [Riordan 2008b]
Molecular weight in Yersinia sp.: 64000 Da (x * 64000, YscN, SDS-PAGE) [Riordan 2008b]
Cloning in Yersinia sp.: expression of YscN and other protein complex components in Escherichia coli [Riordan 2008b]; expressed in Yersinia enterocolitica LJ4036, a strain in which the wild-type copy of yscP is deleted from the virulence plasmid [Wagner 2010]
Purification in Yersinia sp.: separation of the recombinant Ysc proteins [Riordan 2008b]
Names used in Yersinia sp.: protein-secreting ATPase [Wilharm 2007]; T3SS ATPase [Wilharm 2007]; type III secretion system ATPase [Wilharm 2007]; YscN [Riordan 2008b]; Yop secretion protein [Wagner 2010]; YscP [Wagner 2010]

Protein in Aeromonas hydrophila: studied in [Hueck 1998]; type II secretory pathway [Schoenhofen 2005]
Natural substrates and products in Aeromonas hydrophila: ATP + H2O -> ADP + phosphate (secretion of amylase and protease) [Hueck 1998]; ATP + H2O -> ADP + phosphate (type II secretion is the primary pathway for the secretion of extracellular degradative enzymes by gram-negative bacteria) [Hueck 1998]
Substrates and products in Aeromonas hydrophila: ATP + H2O -> ADP + phosphate (a signature of the sec-dependent protein transport, by the type II and the type IV secretion, is the presence of a short, about 30 amino acids, mainly hydrophobic amino-terminal signal sequence in the exported protein. The signal sequence aids protein export and is cleaved off by a periplasmic signal peptidase when the exported protein reaches the periplasm) [Hueck 1998]; MgATP + H2O -> MgADP + phosphate [Schoenhofen 2005]
Metals and ions in Aeromonas hydrophila: Mg2+ (preferred cation, N-terminal cytoplasmic domain) [Schoenhofen 2005]
Inhibitors (-) in Aeromonas hydrophila: 1,3-dicyclohexylcarbodiimide (0.01 mM, 76% residual activity) [Schoenhofen 2005]; 5'-adenylylimidodiphosphate (1 mM, 12% residual activity) [Schoenhofen 2005]; KNO3 (10 mM, 74% residual activity) [Schoenhofen 2005]; Sodium azide (10 mM, 10% residual activity) [Schoenhofen 2005]
KM in Aeromonas hydrophila: 0.22 mM for MgATP (pH 7.5, 37°C, ATPase activity of N-terminal cytoplasmic domain) [Schoenhofen 2005]
Variants in Aeromonas hydrophila: expression of N-terminal cytoplasmic domain, domain shows ATPase activity [Schoenhofen 2005]
Subunits in Aeromonas hydrophila: enzyme associates with intrinsic protein exeB to forms large complexes [Schoenhofen 2005]
pH optimum in Aeromonas hydrophila: 7-8 (ATPase activity of N-terminal cytoplasmic domain) [Schoenhofen 2005]
Temperature optimum in Aeromonas hydrophila: 37-42 °C (ATPase activity of N-terminal cytoplasmic domain) [Schoenhofen 2005]
Purification in Aeromonas hydrophila: N-terminal cytoplasmic domain, with His-tag [Schoenhofen 2005]
Names used in Aeromonas hydrophila: ExeA [Schoenhofen 2005]

Protein in Vibrio vulnificus: Q7MPZ5 [Lu 2014]
Natural substrates and products in Vibrio vulnificus: ATP + H2O -> ADP + phosphate [Lu 2014]
Metals and ions in Vibrio vulnificus: Mg2+ (required) [Lu 2014]
Function in Vibrio vulnificus: metabolism (the enzyme is part of the type II secretion system (T2SS), which is present in many Gram-negative bacteria and is responsible for secreting a large number of folded proteins, including major virulence factors, across the outer membrane) [Lu 2014]; physiological function (among the many protein components of the T2SS, the secretion ATPase GspE plays an essential role, and is likely responsible for providing energy for the protein translocation process) [Lu 2014]
Subunits in Vibrio vulnificus: GspE is a protein of about 500 residues folding into three major domains, the N-terminal domains N1E and N2E, and the C-terminal domain CTE. The N2E and CTE domains of a single GspE subunit adopt a mutual orientation [Lu 2014]; trimer (3 * 83000, GspE-cyto-GspL complex, crystal structure analysis) [Lu 2014]
Molecular weight in Vibrio vulnificus: 83000 Da (3 * 83000, GspE-cyto-GspL complex, crystal structure analysis) [Lu 2014]; 250000 Da (GspE-cyto-GspL complex trimer, crystal structure analysis) [Lu 2014]
Crystal structure in Vibrio vulnificus: purified recombinant enzyme GspE in complex with cyto-GspL, sitting drop vapor diffusion method, by mixing of 0.001 ml of protein in 20 mM HEPES, pH7.5, 200 mM NaCl buffer with 0.001 ml of reservoir solution containing 0.2 M Na malonate pH 7.0, 18% PEG 3350, at 21°C, X-ray diffraction structure determination and analysis at 2.83 A resolution, molecular replacement using the structures of Vibrio cholerae DELTAN1EGspE (PDB ID 1P9R) and the Vibrio cholerae N1E-cyto-GspL complex (PDB ID 2BH1) as search models [Lu 2014]
Cloning in Vibrio vulnificus: recombinant expression of C-terminally His6-tagged enzyme in Escherichia coli strain BL21(DE3) [Lu 2014]
Purification in Vibrio vulnificus: recombinant C-terminally His6-tagged enzyme from Escherichia coli strain BL21(DE3) by nickel affinity chromatography and gel filtration [Lu 2014]
Names used in Vibrio vulnificus: EpsE [Lu 2014]; GspE [Lu 2014]; secretion ATPase [Lu 2014]; T2SS secretion ATPase [Lu 2014]; type II secretory pathway ATPase [Lu 2014]

Protein in Dickeya chrysanthemi: studied in [Shevchik 1998]; type II protein secretion system; type III protein secretion system [Ham 1998]; type II protein secretion system [Py 1999]; type III protein secretion system [Galan 1999]
Natural substrates and products in Dickeya chrysanthemi: ATP + H2O -> ADP + phosphate (the cloned Erwinia chrysanthemi Hrp type III protein secretion system functions in Escherichia coli to deliver Pseudomonas syringae Avr signals to plant cells and to secrete Avr proteins in culture) [Ham 1998]; ATP + H2O -> ADP + phosphate (type II enzyme system: secretion of a large number of enzymes, including cellulases and pectinases) [Py 1999]; ATP + H2O -> ADP + phosphate [Galan 1999]
Substrates and products in Dickeya chrysanthemi: ATP + H2O -> ADP + phosphate (secretion of pectate lyase and a cellulase through a type II secretion machinery, the Out system) [Shevchik 1998]; ATP + H2O -> ADP + phosphate [Ham 1998, Py 1999]; ATP + H2O -> ADP + phosphate (type III secretion system delivers bacterial effector proteins into host cells that then modulates host cellular functions) [Galan 1999]
Localisation in Dickeya chrysanthemi: outer membrane (outer membrane) [Shevchik 1998]
Subunits in Dickeya chrysanthemi: the outer-membrane lipoprotein OutS interacts directly with the C-terminal end of the secretin OutD [Shevchik 1998]; the Out proteins form a membrane-associated multiprotein complex, OutE is the putative ATP binding component and OutL is an inner membrane protein. OutE and OutL interact directly. OutE induces a conformational change in OutL, in both its cytoplasmic and periplasmic domains. The secretion process requires a conformational change in OutE which depends on both the interaction with OutL and on the presence of an intact Walker A motif in OutE [Py 1999]
Cloning in Dickeya chrysanthemi: the cloned Erwinia chrysanthemi Hrp type III protein secretion system functions in Escherichia coli to deliver Pseudomonas syringae Avr signals to plant cells and to secrete Avr proteins in culture [Ham 1998]

Protein in Chlamydia trachomatis: A0A0H3MJU0 (serovar L2; A0A0H3MJU0: serovar L2) [Barta 2015]
Natural substrates and products in Chlamydia trachomatis: ATP + H2O -> ADP + phosphate [Barta 2015]
Metals and ions in Chlamydia trachomatis: Mg2+ (required) [Barta 2015]
Function in Chlamydia trachomatis: metabolism (type III secretion systems (T3SS) are a primary mechanism employed by Chlamydia to interact with the eukaryotic host cell, enabling access to the intracellular environment, modification of the early endosome and to establish and maintain an intracellular environment. T3SSs are a critical component of two bacterial systems: the flagellum, an extracellular motor essential to motility,4,5 and the non-flagellar (NF)-T3SS, an energy-dependent, molecular syringe that facilitates the transport of host-altering effector proteins into the host cytosol during infection) [Barta 2015]; protein-protein interactions involving CT398, RpoN, and both flagellar and non-flagellar T3SS ATPase and ATPase regulators, overview. CT398 functions as a regulatory protein partner in several key areas of chlamydial biology, including as a posttranslational chaperone of RpoN and as a modulator of T3S-dependent events, CT398 protein structure analysis, detailed overview [Barta 2015]; physiological function (proper recognition, unfolding, and secretion of substrates in both type III secretion systems are regulated by interactions between the T3SS ATPase and ATPase-regulator proteins, presence of both flagellar and NF-T3SS ATPase/ATPase-regulator pairs in Chlamydia) [Barta 2015]; physiological function (proper recognition, unfolding, and secretion of substrates in both type III secretion systems are regulated by interactions between the T3SS ATPase and ATPase-regulator proteins, presence of both flagellar and NF-T3SS ATPase/ATPase-regulator pairs in Chlamydia, interactions between the flagellar ATPase (FliI) and the NF-T3SS ATPase regulator (CdsL)) [Barta 2015]
Source tissue in Chlamydia trachomatis: flagellum [Barta 2015]
Names used in Chlamydia trachomatis: flagellar ATPase [Barta 2015]; flagellar T3SS ATPase [Barta 2015]; FliI [Barta 2015]; NF-T3SS ATPase [Barta 2015]; nonflagellar ATPase [Barta 2015]; T3SS ATPase [Barta 2015]

Protein in Enterococcus faecalis: studied in [Chen 2008]
Natural substrates and products in Enterococcus faecalis: ATP + H2O => ADP + phosphate (in addition the protein binds DNA and interacts with PcfF and PcfG) [Chen 2008]
Localisation in Enterococcus faecalis: membrane (membrane-bound) [Chen 2008]
Variants in Enterococcus faecalis: deltaN103 (pcfF mutant lacking codon 1 to 103) [Chen 2008]; K156T (pcfF mutant) [Chen 2008]
Molecular weight in Enterococcus faecalis: 60000 Da (His6-PcfCdeltaN103, determined by size exclusion chromatography) [Chen 2008]
pH optimum in Enterococcus faecalis: 8 (ATP binding assay) [Chen 2008]
Temperature optimum in Enterococcus faecalis: 22 °C (ATP binding assay at room temperature) [Chen 2008]
Cloning in Enterococcus faecalis: nine pcfF expression plasmids are constructed, different in the combination of the promotor, Pnis, P23, Ptac, PT7, the affinity tag, His6, GST, and the cloned PcfC fragment, complete cDNA, deltaN103 or mutant K156T [Chen 2008]
Purification in Enterococcus faecalis: by affinity chromatography, using Talon, Co2+, resin and glutathione-Sepharose beads, and by gel filtration [Chen 2008]
Names used in Enterococcus faecalis: PcfC [Chen 2008]; protein-secreting ATPase [Chen 2008]

References:
[Shevchik 1998] Shevchik, V.E.; Condemine, G. Functional characterization of the Erwinia chrysanthemi OutS protein, an element of a type II secretion system (1998), Microbiology, 144, 3219-3228.
[Ham 1998] Ham, J.H.; Bauer, D.W.; Fouts, D.E.; Collmer, A. A cloned Erwinia chrysanthemi Hrp (type III protein secretion) system functions in Escherichia coli to deliver Pseudomonas syringae Avr signals to plant cells and to secrete Avr proteins in culture (1998), Proc. Natl. Acad. Sci. USA, 95, 10206-10211.
[Py 1999] Py, B.; Loiseau, L.; Barras, F. Assembly of the type II secretion machinery of Erwinia chrysanthemi: direct interaction and associated conformational change between OutE, the putative ATP-binding component and the membrane protein OutL (1999), J. Mol. Biol., 289, 659-670.
[Galan 1999] Galan, J.E.; Collmer, A. Type III secretion machines: bacterial devices for protein delivery into host cells (1999), Science, 284, 1322-1328.
[Hueck 1998] Hueck, C.J. Type III protein secretion system in bacterial pathogens of animals and plants (1998), Microbiol. Mol. Biol. Rev., 62, 379-433.
[Schoenhofen 2005] Schoenhofen, I.C.; Li, G.; Strozen, T.G.; Howard, S.P. Purification and characterization of the N-terminal domain of ExeA: A novel ATPase involved in the type II secretion pathway of Aeromonas hydrophila (2005), J. Bacteriol., 187, 6370-6378.
[Abendroth 2004a] Abendroth, J.; Rice, A.E.; McLuskey, K.; Bagdasarian, M.; Hol, W.G. The crystal structure of the periplasmic domain of the type II secretion system protein EpsM from Vibrio cholerae: the simplest version of the ferredoxin fold (2004), J. Mol. Biol., 338, 585-596.
[Abendroth 2004b] Abendroth, J.; Bagdasarian, M.; Sandkvist, M.; Hol, W.G. The Structure of the cytoplasmic domain of EpsL, an inner membrane component of the type II secretion system of Vibrio cholerae: an unusual member of the actin-like ATPase superfamily (2004), J. Mol. Biol., 344, 619-633.
[Camberg 2007] Camberg, J.L.; Johnson, T.L.; Patrick, M.; Abendroth, J.; Hol, W.G.; Sandkvist, M. Synergistic stimulation of EpsE ATP hydrolysis by EpsL and acidic phospholipids (2007), EMBO J., 26, 19-27.
[Wilharm 2007] Wilharm, G.; Dittmann, S.; Schmid, A.; Heesemann, J. On the role of specific chaperones, the specific ATPase, and the proton motive force in type III secretion (2007), Int. J. Med. Microbiol., 297, 27-36.
[Chen 2008] Chen, Y.; Zhang, X.; Manias, D.; Yeo, H.; Dunny, G.M.; Christie, P.J. Enterococcus faecalis PcfC, a spatially localized substrate receptor for type IV secretion of the pCF10 transfer intermediate (2008), J. Bacteriol., 190, 3632-3645.
[Jakovljevic 2008] Jakovljevic, V.; Leonardy, S.; Hoppert, M.; Sogaard-Andersen, L. PilB and PilT are ATPases acting antagonistically in type IV pilus function in Myxococcus xanthus (2008), J. Bacteriol., 190, 2411-2421.
[Stone 2008] Stone, C.B.; Johnson, D.L.; Bulir, D.C.; Gilchrist, J.D.; Mahony, J.B. Characterization of the putative type III secretion ATPase CdsN (Cpn0707) of Chlamydophila pneumoniae (2008), J. Bacteriol., 190, 6580-6588.
[Rodgers 2008] Rodgers, L.; Gamez, A.; Riek, R.; Ghosh, P. The type III secretion chaperone SycE promotes a localized disorder-to-order transition in the natively unfolded effector YopE (2008), J. Biol. Chem., 283, 20857-20863.
[Riordan 2008b] Riordan, K.E.; Schneewind, O. YscU cleavage and the assembly of Yersinia type III secretion machine complexes (2008), Mol. Microbiol., 68, 1485-1501.
[Wagner 2010] Wagner, S.; Stenta, M.; Metzger, L.C.; Dal Peraro, M.; Cornelis, G.R. Length control of the injectisome needle requires only one molecule of Yop secretion protein P (YscP) (2010), Proc. Natl. Acad. Sci. USA, 107, 13860-13865.
[Stone 2010] Stone, C.; Bulir, D.; Gilchrist, J.; Toor, R.; Mahony, J. Interactions between flagellar and type III secretion proteins in Chlamydia pneumoniae (2010), BMC Microbiol., 10, 18.
[Lu 2014] Lu, C.; Korotkov, K.V.; Hol, W.G. Crystal structure of the full-length ATPase GspE from the Vibrio vulnificus type II secretion system in complex with the cytoplasmic domain of GspL (2014), J. Struct. Biol., 187, 223-235.
[Barta 2015] Barta, M.L.; Battaile, K.P.; Lovell, S.; Hefty, P.S. Hypothetical protein CT398 (CdsZ) interacts with sigma(54) (RpoN)-holoenzyme and the type III secretion export apparatus in Chlamydia trachomatis (2015), Protein Sci., 24, 1617-1632.
[Prevost 2018] Prevost, M.S.; Waksman, G. X-ray crystal structures of the type IVb secretion system DotB ATPases (2018), Protein Sci., 27, 1464-1475 .
[Rule 2016b] Rule, C.S.; Patrick, M.; Sandkvist, M. Measuring in vitro ATPase activity for enzymatic characterization (2016), J. Vis. Exp., 114, e54305 .